Pathway figure: Phospholipids are in demand for membrane assembly and organelle biogenesis during the differentiation of antibody-secreting plasma cells
Paper: Phospholipids: “Greasing the Wheels” of Humoral Immunity. Joseph W. Brewer. Biochim Biophys Acta. ;1831(3):642-651. PMC3562403, F3

Caption: Phospholipids are in demand for membrane assembly and organelle biogenesis during the differentiation of antibody-secreting plasma cells. A. When B cells are stimulated to secrete antibody, lipid synthesis is up-regulated. Fatty acid (FA) synthesis increases and these are incorporated into diacyglycerol (DAG) and ceramide (Cer). DAG is used in synthesis of phospholipids, most prominently phosphatidylcholine (PtdCho), which is the product of the CDP-choline pathway and the most abundant membrane phospholipid. PtdCho can be converted into phosphatidylserine (PtdSer), which in turn, can be converted into phosphatidylethanolamine (PtdEtn). PtdEtn is also generated by the CDP-ethanolamine pathway. Cer and the polar headgroup of PtdCho are used to produce sphingomyelin (SM). All of these phospholipids are building blocks for cellular membranes. B. The differentiation of B cells into antibody-secreting plasma cells is marked by expansion of the endoplasmic reticulum (ER) and the entire secretory apparatus. XBP1(S), a transcriptional activator generated by the unfolded protein response, plays a key role in up-regulating expression of ER protein folding factors and secretory machinery, enhancing lipid synthesis and driving ER biogenesis.
